EC 3.1.26.4: ribonuclease H (BRENDA) (part 1 of 9)
Reaction: Endonucleolytic cleavage to 5'-phosphomonoester
Class: Hydrolases > Acting on ester bonds > Endoribonucleases producing 5'-phosphomonoesters
Synonyms: Ape-RNase HII, aRNase HII, CtepRNH, endoribonuclease H, endoribonuclease H (calf thymus), ERNH, hybrid nuclease, hybrid ribonuclease, hybridase, hybridase (ribonuclease H), KOD1, LC9-RNase H1, lmo1273, LRNase HII, More, nuclease, hybrid ribo-, nuclease, ribo-, H, P32, protein ST0753, reverse transcriptase, ribonuclease H, ribonuclease H(42), ribonuclease H(70), ribonuclease H1, ribonuclease H2, ribonuclease H3, ribonuclease HI, ribonuclease HII, ribonuclease HIII, RNA*DNA hybrid ribonucleotidohydrolase, RNA*DNA hybrid ribonucleotiohydrolase, RNase H, RNase H type 2, RNase H(35), RNase H1, RNase H2, RNase H3, RNase HI, RNase HII, RNase HIII, Rnaseh1, RNASEH2A, RNH, RNH1, RNH2, RnhB, Rv2228c, ST0519, STK_07530, Sto-RNase HI, T4 RNase H, Tk-RNase HII, TRNH, TthRNH, Ty1 reverse transcriptase/RNase H, type 1 ribonuclease H, type 1 RNase H, type 2 ribonuclease H, type 2 RNase H, type II ribonuclease H

Crouch, R.J.; Dirksen, M.L. Ribonuclease H (1982), Cold Spring Harbor Monogr. Ser., 14, 211-254.
Organisms: Bos taurus, Escherichia coli, Homo sapiens, Mus musculus, Rattus norvegicus, Saccharomyces cerevisiae, Xenopus laevis
Protein: calf; a large-MW enzyme form and a small-MW enzyme form [Bos taurus]
Natural substrates and products: RNA-DNA hybrid + H2O -> ? [Homo sapiens]; RNA-DNA hybrid + H2O -> ? (the enzyme could be involved in the removal of RNA primers during DNA replication) [Escherichia coli]
Substrates and products: RNA-DNA hybrid + H2O -> ribonucleotide 5'-phosphomonoester [Mus musculus, Homo sapiens, Rattus norvegicus, Saccharomyces cerevisiae, Bos taurus, Xenopus laevis]; RNA-DNA hybrid + H2O -> ribonucleotide 5'-phosphomonoester (hybrid between viral f1 and its complementary RNA, slight preference for cleavage adjacent to pyrimidine) [Escherichia coli]
Inhibitors (-): Dextran [Escherichia coli, Mus musculus]
Localisation: mitochondrion [Mus musculus]; nucleus [Rattus norvegicus]; nucleus (large-MW enzyme form) [Bos taurus]
Source tissue: egg [Xenopus laevis]; HeLa cell [Homo sapiens]; liver [Rattus norvegicus]; lymphocyte [Bos taurus]; oocyte [Xenopus laevis]; thymus [Bos taurus]

Wyers, F.; Sentenac, A.; Fromageot, P. Role of DNA-RNA hybrids in eukaryotes (1976), Eur. J. Biochem., 69, 377-383.
Organisms: Saccharomyces cerevisiae
Substrates and products: RNA-DNA hybrid + H2O -> ribonucleotide 5'-phosphomonoester (T7 DNA-RNA hybrids)

Wyers, F.; Huet, J.; Sentenac, A.; Fromageot, P. Role of DNA-RNA hybrids in eukaryotes. Characterization of yeast ribonuclease H1 and H2 (1976), Eur. J. Biochem., 69, 385-395.
Organisms: Saccharomyces cerevisiae
Substrates and products: RNA-DNA hybrid + H2O -> ribonucleotide 5'-phosphomonoester a mixture of oligonucleotides with 5'-phosphate termini and only a minor proportion of 5'-mononucleotide
Metals and ions: Mg2+ absolute requirement for divalent cations, preferably Mg2+, optimal activity at 25 mM; Mn2+ cation requirement can be fullfilled to some extent by 2 mM Mn2+
Activators (+): dithiothreitol optimal concentration is 1 mM
Subunits: x * 21000, ribonuclease H2, SDS-PAGE
Molecular weight: 20700 ribonuclease H2, gel filtration; 21000 x * 21000, ribonuclease H2, SDS-PAGE
Purification: ribonuclease H2
Organism: ribonuclease H2

Wintersberger, U.; Kuhne, C.; Karwan, R. Three ribonucleases H and a reverse transcriptase from the yeast, Saccharomyces cerevisiae (1988), Biochim. Biophys. Acta, 951, 322-329.
Organisms: Saccharomyces cerevisiae
Substrates and products: ribonuclease H(70) possesses cryptic reverse transcriptase activity; RNA-DNA hybrid + H2O -> ribonucleotide 5'-phosphomonoester
Metals and ions: Mg2+ (Mg2+ activates more than Mn2+, RNase H(70)); Mg2+ (Mn2+ activates more than Mg2+, RNase H(42)); Mn2+ (Mg2+ activates more than Mn2+, RNase H(70)); Mn2+ (Mn2+ activates more than Mg2+, RNase H(42))
Names used: ribonuclease H(42); ribonuclease H(70)

Itaya, M. Isolation and characterization of a second RNase H (RNase HII) of Escherichia coli K-12 encoded by the rnhB gene (1990), Proc. Natl. Acad. Sci. USA, 87, 8587-8591.
Organisms: Escherichia coli
Natural substrates and products: DNA-RNA hybrid duplex + H2O -> oligonucleotides terminated with 5'-phosphate and 3'-hydroxyl moiety
Substrates and products: DNA-RNA hybrid duplex + H2O -> oligonucleotides terminated with 5'-phosphate and 3'-hydroxyl moiety (preference for RNA-DNA hybrid but low activity towards ss and ds RNA and DNA); DNA-RNA hybrid duplex + H2O -> oligonucleotides terminated with 5'-phosphate and 3'-hydroxyl moiety (most active substrate: (rA)n-(dT)n)
Specific activity: 0.000038 µmol/min/mg
Molecular weight: 24000 Da (SDS-PAGE)
Storage: -20°C, 0.025 mg enzyme per ml, in 0.1 M Tris-HCl, pH 7.5, 0.01 MgCl2, 20 mM urea, 1 mM DTT, 0.1% Triton X-100, 50% v/v glycerol, stable for several weeks

Haberkern, R.C.; Cantoni, G.L. Studies on a calf thymus ribonuclease specific for ribonucleic acid-deoxyribonucleic acid hybrids (1973), Biochemistry, 12, 2389-2395.
Organisms: Bos taurus
Protein: calf
Substrates and products: no activity on natural double-stranded or single-stranded DNA, or on single-stranded RNA; poly(rAdT) + H2O -> ?; RNA-DNA hybrid + H2O -> ribonucleotide 5'-phosphomonoester (poly(rAdT); product: oligoribonucleotides + monoribonucleotides terminated by a 5'-phosphate)
Metals and ions: Mg2+ (divalent cation required); Mg2+ (Mn2+ is preferred over Mg2+); Mn2+ (divalent cation required); Mn2+ (Mn2+ is preferred over Mg2+)
Inhibitors (-): poly(rA) (noncompetitive); poly(rArU) (noncompetitive); poly(rCdG) (uncompetitive); poly(rIdC) (competitive); reovirus RNA (competitive); rifampicin (derivatives)
KM: 0.0019 mM for poly(rAdT)
Localisation: extranuclear
Source tissue: thymus
Molecular weight: 76000 Da (sedimentation equilibrium analysis)
Purification: calf

Stavrianopoulos, J.G.; Chargaff, E. Purification and properties of ribonuclease H of calf thymus (1973), Proc. Natl. Acad. Sci. USA, 70, 1959-1963.
Organisms: Bos taurus
Protein: calf
Substrates and products: no attack of ribosomal RNA; RNA-DNA hybrid + H2O -> ribonucleotide 5'-phosphomonoester (DNA-RNA hybrid made from phage f1 DNA); RNA-DNA hybrid + H2O -> ribonucleotide 5'-phosphomonoester (poly(rAdT))
Metals and ions: Co2+ (divalent metal required, optimal concentration: 20 mM, 70% of the activity with Mg2+); Mg2+ (divalent cation required); Mg2+ (optimal concentration: 2 mM); Mn2+ (divalent cation required); Mn2+ (optimal concentration: 25 mM, 40% of the activation with Mg2+)
Inhibitors (-): DTT; Hg2+; PCMB; S-adenosylmethionine
Specific activity: 50.83 µmol/min/mg
Source tissue: thymus
Molecular weight: 63000 Da (sucrose density gradient centrifugation); 64000 Da (gel filtration)

Stavrianopoulos, J.G.; Gambino-Giuffrida, A.; Chargraff, E. Ribonuclease H of calf thymus: substrate specificity, activation, inhibition (1976), Proc. Natl. Acad. Sci. USA, 73, 1087-1091.
Organisms: Bos taurus
Protein: calf
Substrates and products: RNA-DNA hybrid + H2O -> ribonucleotide 5'-phosphomonoester (DNA-RNA hybrid made from phage f1 DNA; product: the bulk of the resulting poly(dA) obtained by cleavage of poly(dT)*poly(A4)-(dA)x still retains one covalently linked riboadenylic acid end group, a small portion carries a ribo dinucleotide); RNA-DNA hybrid + H2O -> ribonucleotide 5'-phosphomonoester (deoxyribotetranucleotides can still be cleaved; product: the bulk of the resulting poly(dA) obtained by cleavage of poly(dT)*poly(A4)-(dA)x still retains one covalently linked riboadenylic acid end group, a small portion carries a ribo dinucleotide); RNA-DNA hybrid + H2O -> ribonucleotide 5'-phosphomonoester (poly(dT)'poly(A) in the presence of Mg2+ is the best substrate, poly(dC)'poly(G) is attacked much more slowly. Degradation velocity rises with the increasing length of the deoxyribo strand. The efficieny decreases in the following order: (dA)4-poly(U), (dG)4*poly(C), (dC)4*poly(G), (dT)4*poly(A); product: the bulk of the resulting poly(dA) obtained by cleavage of poly(dT)*poly(A4)-(dA)x still retains one covalently linked riboadenylic acid end group, a small portion carries a ribo dinucleotide)
Metals and ions: Co2+ (activates cleavage of only poly(A) hybrids); Mg2+ (activates cleavage of only the hybrid combinations containing purine ribo strands); Mn2+ (activates enzymatic cleavage of all hybrid combinations)
Inhibitors (-): S-adenosylhomocysteine; S-adenosylmethionine (at 35°C but not at 0°C)
Source tissue: thymus

Stavrianopoulos, J.G.; Chargaff, E. Simplified method for purification of ribonuclease H from calf thymus (1978), Proc. Natl. Acad. Sci. USA, 75, 4140-4144.
Organisms: Bos taurus
Protein: calf
Substrates and products: RNA-DNA hybrid + H2O -> ribonucleotide 5'-phosphomonoester (DNA-RNA hybrid made from phage f1 DNA)
Metals and ions: Co2+ (with Co2+ as activator the decreasing order of preference is G, A, U, C); Mg2+ (with Mg2+ as activator the decreasing order of preference is A, U/C, G); Mn2+ (with Mg2+ as activator the decreasing order of preference is A, U, C, G)
Inhibitors (-): NEM; PCMB
Source tissue: thymus
Molecular weight: 64000 Da (gel filtration)
Purification: calf; two highly active enzyme forms: H1 and H2

Buesen, W. Purification, subunit structure, and serological analysis of calf thymus ribonuclease H I (1980), J. Biol. Chem., 255, 9434-9443.
Organisms: Bos taurus
Protein: calf
Substrates and products: RNA-DNA hybrid + H2O -> ribonucleotide 5'-phosphomonoester
Metals and ions: Mg2+ (optimal activity at 10 mM); Mn2+ (optimal activity at 1 mM); the enzyme exists in two different conformations depending on the type of divalent cation activation
Activators (+): (NH4)2SO4 (ribonuclease H I acts optimally at about 30 mM (NH4)2SO4 in the case of Mn2+ activation, in the presence of Mg2+ ions the enzyme acts best if (NH4)2SO4 is omitted)
Inhibitors (-): NEM (the Mg2+-dependent activity is inhibited by 60% at 20 mM. The Mn2+-dependent activity is unaffected)
Localisation: nucleus (ribonuclease H I)
Source tissue: thymus
Subunits: tetramer (1 * 31600, A, + 2 * 26600, B, + 1 * 24800, C, + 1 * 24300, D, SDS-PAGE)
Molecular weight: 24300 Da (1 * 31600, A, + 2 * 26600, B, + 1 * 24800, C, + 1 * 24300, D, SDS-PAGE); 24800 Da (1 * 31600, A, + 2 * 26600, B, + 1 * 24800, C, + 1 * 24300, D, SDS-PAGE); 26600 Da (1 * 31600, A, + 2 * 26600, B, + 1 * 24800, C, + 1 * 24300, D, SDS-PAGE); 31600 Da (1 * 31600, A, + 2 * 26600, B, + 1 * 24800, C, + 1 * 24300, D, SDS-PAGE); 80000 Da (calculation from sedimentation behavior)
Purification: large scale purification

Buesen, W. The subunit structure of calf thymus ribonuclease H I as revealed by immunological analysis (1982), J. Biol. Chem., 257, 7106-7108.
Organisms: Bos taurus
Protein: calf
Substrates and products: RNA-DNA hybrid + H2O -> ribonucleotide 5'-phosphomonoester
Source tissue: thymus
Subunits: polypeptides B and D found in the most purified fractions are shown to be generated during the early steps of the purification, are shown to be generated during the early steps of the purification procedure, suggesting specific protein nicking which does not affect the native molecular weight of the enzyme; trimer (2 * 31600, A, + 1 * 24800, immunological analysis after SDS-PAGE)
Molecular weight: 24800 Da (2 * 31600, A, + 1 * 24800, immunological analysis after SDS-PAGE); 31600 Da (2 * 31600, A, + 1 * 24800, immunological analysis after SDS-PAGE)

Rong, Y.W.; Carl, P.L. On the molecular weight and subunit composition of calf thymus ribonuclease H1 (1990), Biochemistry, 29, 383-389.
Organisms: Bos taurus
Protein: calf
Substrates and products: RNA-DNA hybrid + H2O -> ribonucleotide 5'-phosphomonoester
Source tissue: thymus
Subunits: monomer (2 * 68000, SDS-PAGE)
Molecular weight: 68000 Da (sucrose density gradient centrifugation); 140000-150000 Da (gel filtration)

Henry, C.M.; Ferdinand, F.J.; Knippers, R. A hybridase from Escherichia coli (1973), Biochem. Biophys. Res. Commun., 50, 603-611.
Organisms: Escherichia coli
Substrates and products: RNA-DNA hybrid + H2O -> ribonucleotide 5'-phosphomonoester (degrades only an RNA chain hydrogen bonded to DNA)

Miller, H.I.; Riggs, A.D.; Gill, G.N. Ribonuclease H (hybrid) in Escherichia coli. Identification and characterization (1973), J. Biol. Chem., 248, 2621-2624.
Organisms: Escherichia coli
Substrates and products: RNA-DNA hybrid + H2O -> ribonucleotide 5'-phosphomonoester (product: oligoribonucleotides with 3'-hydroxyl and 5'-phosphate termini)
Inhibitors (-): (NH4)2SO4 (above 0.1 M)
Molecular weight: 40000 Da (glycerol density gradient centrifugation)
Thermal stability: 50 °C (50% loss of activity after 43 min)
Purification: partial

Berkower, I.; Leis, J.; Hurwitz, J. Isolation and characterization of an endonuclease from Escherichia coli specific for ribonucleic acid in ribonucleic acid-deoxyribonucleic acid hybrid structures (1973), J. Biol. Chem., 248, 5914-5921.
Organisms: Escherichia coli
Protein: strain B and strain D110
Substrates and products: the enzyme cannot cleave the phosphodiester bond covalently linking ribonucleotides to DNA; RNA-DNA hybrid + H2O -> ribonucleotide 5'-phosphomonoester (digestion of more than 95% of the RNA in RNA-DNA hybrids to acid-soluble products; product: oligoribonucleotides with 3'-hydroxyl and 5'-phosphate termini); RNA-DNA hybrid + H2O -> ribonucleotide 5'-phosphomonoester (poly(rAdT); product: oligoribonucleotides with 3'-hydroxyl and 5'-phosphate termini)
Metals and ions: Mg2+ (required, optimal activity at 2-4 mM)
Activators (+): sulfhydryl reagent (is required)
Inhibitors (-): NEM
pH optimum: 7.5-9.1
pH range: 6.9-9.1 (pH 6.9: 50% of maximal activity, pH 7.5-9.1: optimum)
Purification: strain B and strain D110

Kanaya, S.; Kohara, A.; Miyagawa, M.; Matsuzaki, T.; Morikawa, K.; Ikehara, M. Overproduction and preliminary crystallographic study of ribonuclease H from Escherichia coli (1989), J. Biol. Chem., 264, 11546-11549.
Organisms: Escherichia coli
Substrates and products: RNA-DNA hybrid + H2O -> ribonucleotide 5'-phosphomonoester

Cheriathundam, E.; Chang, L.M.S. Purification and properties of two ribonuclease H enzymes from yeast (1982), Arch. Biochem. Biophys., 219, 110-120.
Organisms: Saccharomyces cerevisiae
Protein: ribonuclease HA
Substrates and products: RNA-DNA hybrid + H2O -> ribonucleotide 5'-phosphomonoester (poly(rUdA); product: 5'-phosphorylated oligonucleotides); RNA-DNA hybrid + H2O -> ribonucleotide 5'-phosphomonoester (poly(rCdI); product: 5'-phosphorylated oligonucleotides); RNA-DNA hybrid + H2O -> ribonucleotide 5'-phosphomonoester (poly(rAdT); product: 5'-phosphorylated oligonucleotides)
Metals and ions: Mg2+ (absolute requirement for Mg2+, optimal activity at 2-6 mM MgCl2)
Inhibitors (-): NEM (0.03 mM, 50% inhibition after 30 min)
Molecular weight: the apparent higher molecular weight obtained by gel filtration compared to sucrose density gradient centrifugation is probably caused by asymmetry of the enzyme protein; 67000 Da (sucrose density gradient centrifugation); 110000 Da (gel filtration)
pH stability: 5-8 (unstable below pH 5.0 and above pH 8.0); 6-7 (most stable at)
Thermal stability: 35 °C (50% loss of activity after 45 s)

Karwan, R.; Kuehne, C.; Winterberger, U. Ribonuclease H(70) from Saccharomyces cerevisiae possesses cryptic reverse transcriptase activity (1986), Proc. Natl. Acad. Sci. USA, 83, 5919-5923.
Organisms: Saccharomyces cerevisiae
Substrates and products: ribonuclease H(70) possesses cryptic reverse transcriptase activity; RNA-DNA hybrid + H2O -> ribonucleotide 5'-phosphomonoester
Names used: ribonuclease H(70)

Karwan, R.; Wintersberger, U. Yeast ribonuclease H(70) cleaves RNA-DNA junctions (1986), FEBS Lett., 206, 189-192.
Organisms: Saccharomyces cerevisiae
Substrates and products: RNA-DNA hybrid + H2O -> ribonucleotide 5'-phosphomonoester (M13 DNA:RNA[P*]DNA; product: oligoribonucleotides with 3'-hydroxyl and 5'-phosphate termini)
Names used: ribonuclease H(70)

Karwan, R.; Wintersberger, U. In addition to RNase H(70) two other proteins of Saccharomyces cerevisiae exhibit ribonuclease H activity (1988), J. Biol. Chem., 263, 14970-14977.
Organisms: Saccharomyces cerevisiae
Reaction and mechanism: Endonucleolytic cleavage to a 5'-phosphomonoester (random endonucleolytic cleavage)
Substrates and products: RNA-DNA hybrid + H2O -> ribonucleotide 5'-phosphomonoester (poly(rCdG); product: mixture of oligonucleotides, ranging in size from dinucleotides to larger than hexanucleotides. No mononucleotides can be detected); RNA-DNA hybrid + H2O -> ribonucleotide 5'-phosphomonoester (poly(rAdT); product: mixture of oligonucleotides, ranging in size from dinucleotides to larger than hexanucleotides. No mononucleotides can be detected)
Metals and ions: Mn2+ (divalent cation required); Mn2+ (Mn2+ is preferred over Mg2+)
Specific activity: 0.9244 µmol/min/mg
Molecular weight: 40300 Da (ribonuclease H(42), gel filtration)
Names used: ribonuclease H(42)

Sekeris, C.E.; Roewekamp, W. Inhibitory effects of rifampicin and some derivatives on ribonuclease H (hybridase) from rat liver (1972), FEBS Lett., 23, 34-36.
Organisms: Rattus norvegicus
Substrates and products: RNA-DNA hybrid + H2O -> ribonucleotide 5'-phosphomonoester
Inhibitors (-): rifampicin (and some derivatives)
Source tissue: liver

Roewekamp, W.; Sekeris, C.E. Purification and characteristics of hybridase (ribonuclease H) from rat-liver cytosol (1974), Eur. J. Biochem., 43, 405-413.
Organisms: Rattus norvegicus
Substrates and products: RNA-DNA hybrid + H2O -> ribonucleotide 5'-phosphomonoester (poly(dCrI); product: oligoribonucleotides with a chain length of less than 15, having 5'-phosphate and 3'-hydroxyl end group, oligonucleotides of chain length 6-14, no mononucleotides formed); RNA-DNA hybrid + H2O -> ribonucleotide 5'-phosphomonoester (poly(rAdT); product: oligoribonucleotides with a chain length of less than 15, having 5'-phosphate and 3'-hydroxyl end group, oligonucleotides of chain length 6-14, no mononucleotides formed)
Metals and ions: Mg2+ (optimal concentration is 6 mM); Mg2+ (divalent cation required); Mg2+ (Mg2+ is preferred over Mn2+); Mn2+ (divalent cation required); Mn2+ (optimal concentration is 2 mM); Mn2+ (Mg2+ is preferred over Mn2+)
Inhibitors (-): NaCl; PCMB; rifampicin AF/013
Localisation: cytosol; nucleus
Source tissue: liver
Subunits: monomer (1 * 43000 + 1 * 85000, SDS-PAGE)
Molecular weight: 43000 Da (1 * 43000 + 1 * 85000, SDS-PAGE); 85000 Da (1 * 43000 + 1 * 85000, SDS-PAGE); 120000-125000 Da (gel filtration, sucrose density gradient centrifugation)
pH optimum: 7.9

Tashiro, F.; Ueno, Y. Ribonuclease H from rat liver. I. Partial purification and characterization of nuclear ribonuclease H1 (1978), J. Biochem., 84, 385-393.
Organisms: Rattus norvegicus
Substrates and products: RNA-DNA hybrid + H2O -> ribonucleotide 5'-phosphomonoester (poly(rUdA); product: oligoribonucleotides with 3'-hydroxyl and 5'-phosphate termini)
Metals and ions: Mg2+ (required, optimal concentration: 17 mM); Mn2+ (optimal concentration 0.6 mM)
Activators (+): (NH4)2SO4 (optimal concentration: 25 mM)
Inhibitors (-): DNA (single-stranded or double-stranded, very strong); Polyribonucleotides (slight)
Localisation: multiple form of ribonuclease H exists in different regions of the rat liver cell; nucleus (nucleoplasm and nucleoli)
Source tissue: liver
Molecular weight: 36000 Da (gel filtration)
pH optimum: 8.5-9
Storage: -20°C, 50% v/v glycerol, stable for several months
Purification: partial

Tashiro, F.; Ueno, Y. Ribonuclease H from rat liver. II. Partial purification and characterization of cytosol ribonuclease H (1978), J. Biochem., 84, 395-402.
Organisms: Rattus norvegicus
Substrates and products: RNA-DNA hybrid + H2O -> ribonucleotide 5'-phosphomonoester (isoenzyme C-1 and C-2 specifically act on the RNA moiety of RNA-DNA hybrid, isoenzyme C-3 degrades single-stranded RNA as well as the RNA of hybrids); single-stranded RNA + H2O -> ? (isoenzyme C-1 and C-2 specifically act on the RNA moiety of RNA-DNA hybrid, isoenzyme C-3 degrades single-stranded RNA as well as the RNA of hybrids)
Localisation: cytosol (three isoenzymes: C-1, C-2, C-3); nucleus (isoenzyme C-2 is originally present in the nucleus and is released into cytosol because of its loose binding to the nuclear components)
Source tissue: liver
Molecular weight: 35000 Da (isoenzyme C-2, gel filtration); 110000 Da (isoenzyme C-1 and C-3, gel filtration)
Purification: partial

Sawai, Y.; Unno, M.; Tsukada, K. Two ribonuclease H activities from rat liver nuclei (1978), Biochem. Biophys. Res. Commun., 84, 313-321.
Organisms: Rattus norvegicus
Substrates and products: RNA-DNA hybrid + H2O -> ribonucleotide 5'-phosphomonoester
Metals and ions: Mg2+ (required, optimal concentration: 10-15 mM Mg2+)
Inhibitors (-): PCMB (in absence of 2-mercaptoethanol)
Localisation: nucleus
Source tissue: liver
Molecular weight: 35000 Da (Mg2+-dependent enzyme, gel filtration)
pH optimum: 9 (Mg2+-dependent enzyme)

Sawai, Y.; Yanokura, M.; Tsukada, K. Multiple forms of ribonuclease H from rat liver cytosol (1979), J. Biochem., 86, 757-764.
Organisms: Rattus norvegicus
Substrates and products: RNA-DNA hybrid + H2O -> ribonucleotide 5'-phosphomonoester (poly(rAdT); product: oligonucleotides with 3'-hydroxyl and 5'-phosphate termini with the structure (pA)3-9 are formed from poly(A)*poly(dT))
Metals and ions: Mg2+ (isoenzyme I and II both require 10-15 mM Mg2+ for maximal activity. Isoenzyme II is maximally activated by Mg2+, some activity with Mn2+); Mn2+ (isoenzyme II is maximally active at 0.4 mM, some activity with Mg2+)
Activators (+): (NH4)2SO4 (100 mM, isoenzyme I and II are activated by 50%. Isoenzyme II shows optimal activity at 50 mM, 80% inhibition at 200 mM)
Inhibitors (-): (NH4)2SO4 (isoenzyme II, 80% inhibition at 200 mM); PCMB (in absence of 2-mercaptoethanol, isoenzyme I and III are completely inhibited by 0.2 mM PCMB, Activity of isoenzyme II is inhibited 20%)
Localisation: cytosol
Source tissue: liver
Purification: isoenzyme I, II and III

Dirksen, M.L.; Crouch, R.J. Selective inhibition of RNase H by dextran (1981), J. Biol. Chem., 256, 11569-11573.
Organisms: Escherichia coli
Substrates and products: RNA-DNA hybrid + H2O -> ribonucleotide 5'-phosphomonoester (phiX174DNA-RNA); RNA-DNA hybrid + H2O -> ribonucleotide 5'-phosphomonoester (poly(rAdT))
Inhibitors (-): Dextran (inhibits degradation of poly(rA)*poly(dT), no inhibition of degradation by phi174DNA-RNA. Dextran does not interfere with the recognition site, but rather blocks hydrolysis)

Kitahara, N.; Sawai, Y.; Tsukada, K. Purification and properties of magnesium- and manganese-dependent ribonucleases H from chick embryo (1982), J. Biochem., 92, 855-864.
Organisms: Gallus gallus
Protein: one Mn2+-dependent RNase H and one Mg2+-dependent RNase H
Substrates and products: RNA-DNA hybrid + H2O -> ribonucleotide 5'-phosphomonoester (product: a mixture of oligoribonucleotides with 5'-phosphate and 3'-hydroxyl terminus)
Metals and ions: Mg2+ (Mg2+-dependent enzyme requires 15-20 mM Mg2+ for maximal activity); Mg2+ (optimal activity with 10-15 mM); Mn2+ (0.4 mM Mn2+ required for optimal activity, some activity with Mg2+)
Activators (+): sulfhydryl reagent (required for maximal activity of the Mn2+-dependent enzyme and the Mg2+-dependent enzyme)
Inhibitors (-): 1,10-phenanthroline (inhibition of Mn2+-dependent enzyme, no inhibition of the Mg2+-dependent enzyme); diphosphate (inhibition of Mn2+-dependent enzyme, no inhibition of the Mg2+-dependent enzyme); NaF (inhibition of Mg2+-dependent enzyme); NEM (2 mM, 80% inhibition of Mn2+-dependent enzyme, complete inhibition of Mg2+-dependent enzyme); PCMB (2 mM, complete inhibition of Mn2+-dependent enzyme and Mg2+-dependent enzyme); spermidine (inhibition of Mn2+-dependent enzyme, no inhibition of the Mg2+-dependent enzyme); spermine (inhibition of Mn2+-dependent enzyme, no inhibition of the Mg2+-dependent enzyme)
Source tissue: embryo
Molecular weight: 40000 Da (Mg2+-dependent enzyme, gel filtration); 120000 Da (Mn2+-dependent enzyme, gel filtration)
pH optimum: 8.5 (Mn2+-dependent enzyme); 9.5 (Mg2+-dependent enzyme)
Purification: one Mn2+-dependent RNase H and one Mg2+-dependent RNase H

Sawai, Y.; Sugano, N.; Tsukada, K. Ribonuclease H activity in cultured plant cells (1978), Biochim. Biophys. Acta, 518, 181-185.
Organisms: Daucus carota, Daucus carota GD-2
Substrates and products: no degradation of single stranded RNA [Daucus carota, Daucus carota GD-2]; RNA-DNA hybrid + H2O -> ribonucleotide 5'-phosphomonoester [Daucus carota, Daucus carota GD-2]
Metals and ions: Mg2+ [Daucus carota]
Source tissue: root [Daucus carota]
pH optimum: 8-9 [Daucus carota]

Sawai, Y.; Uchida, S.; Saito, J.; Sugano, N.; Tsukada, K. Two ribonucleases H from cultured plant cells (1979), J. Biochem., 85, 1301-1308.
Organisms: Daucus carota, Daucus carota GD-2
Protein: one Mn2+-dependent RNase H and one Mg2+-dependent RNase H [Daucus carota]
Substrates and products: RNA-DNA hybrid + H2O -> ribonucleotide 5'-phosphomonoester (poly(rAdT); product: a mixture of oligoribonucleotides with 5'-phosphate and 3'-hydroxyl terminus) [Daucus carota, Daucus carota GD-2]; RNA-DNA hybrid + H2O -> ribonucleotide 5'-phosphomonoester (poly(rAdT); product: oligonucleotides of various chain length, mainly 3-9 nucleotides in length) [Daucus carota, Daucus carota GD-2]
Metals and ions: Mg2+ (Mg2+-dependent enzyme requires 10-15 mM Mg2+ for optimal activity) [Daucus carota]; Mn2+ (0.4 mM Mn2+ required for optimal activity, some activity with Mg2+) [Daucus carota]
Activators (+): (NH4)2SO4 (30% activation of Mg2+-dependent enzyme) [Daucus carota]; sulfhydryl reagent [Daucus carota]
Inhibitors (-): (NH4)2SO4 (200 mM, 80% inhibition of Mn2+-dependent enzyme) [Daucus carota]
Source tissue: root [Daucus carota]
Molecular weight: 140000 Da (Mn2+-dependent enzyme, gel filtration) [Daucus carota]; 180000 Da (Mg2+-dependent enzyme, gel filtration) [Daucus carota]
pH optimum: 8 (Mn2+-dependent enzyme) [Daucus carota]; 9 (Mg2+-dependent enzyme) [Daucus carota]
Purification: one Mn2+-dependent RNase H and one Mg2+-dependent RNase H [Daucus carota]

Cooper, R.J.; Duff, P.M.; Craig, O.R.K.; Keir, H.M. Multiple ribonuclease H activities from BHK-21-C13 cells (1974), FEBS Lett., 45, 38-43.
Organisms: Mesocricetus auratus
Protein: 4 enzyme form: HA1, HA2, HB1 and HB2
Substrates and products: RNA-DNA hybrid + H2O -> ribonucleotide 5'-phosphomonoester
Metals and ions: KCl (stimulates enzyme HB2); Mg2+ (optimal concentrations for the 4 enzyme forms at pH 7.6 and at pH 8.3); Mn2+ (optimal concentrations for the 4 enzyme forms at pH 7.6 and at pH 8.3)
Inhibitors (-): KCl (enzyme form HA1, HA2, and HB1); NEM (2 mM or above); S-adenosylmethionine (2 mM or above)
Source tissue: kidney (BHK-21/C13)
pH optimum: 7.4-8.8 (in presence of 0.5 mM Mn2+, enzyme form HA1); 7.5 (in presence of 40 mM Mg2+, enzyme form HB2); 7.6 (in presence of 0.5 mM Mn2+, enzyme form HA2, HB1 and HB2); 7.7 (in presence of 40 mM Mg2+, enzyme form HB1); 8.3 (in presence of 5 mM Mg2+, enzyme form HA1); 8.6 (in presence of 5 mM Mg2+, enzyme form HA2)
Storage: -70°C, complete loss of activity after a few days

Tashiro, F.; Mita, T. Multiple forms of nuclear ribonuclease H from Tetrahymena pyriformis (1976), Eur. J. Biochem., 65, 123-130.
Organisms: Tetrahymena pyriformis, Tetrahymena pyriformis GI
Protein: enzyme form: H-1, H-2 and H-3 [Tetrahymena pyriformis, Tetrahymena pyriformis GI]
Substrates and products: RNA-DNA hybrid + H2O -> ribonucleotide 5'-phosphomonoester (product: oligonucleotides and a small amount of mononucleotides which possess 3'-hydroxyl and 5'-phosphate termini) [Tetrahymena pyriformis, Tetrahymena pyriformis GI]
Metals and ions: Mg2+ (Mn2+ or Mg2+ required) [Tetrahymena pyriformis]; Mn2+ (Mn2+ or Mg2+ required) [Tetrahymena pyriformis]
Inhibitors (-): (NH4)2SO4 [Tetrahymena pyriformis]
Localisation: nucleus [Tetrahymena pyriformis]
pH optimum: 8.5-9 [Tetrahymena pyriformis]
Purification: partial [Tetrahymena pyriformis]

Banks, G.R. A ribonuclease H from Ustilago maydis. Properties, mode of action and substrate specificity of the enzyme (1974), Eur. J. Biochem., 47, 499-507.
Organisms: Ustilago maydis
Substrates and products: RNA-DNA hybrid + H2O -> ribonucleotide 5'-phosphomonoester (can degrade about 90% of the RNA strand of and RNA-DNA hybrid)
Metals and ions: Mg2+; Mn2+ (Mn2+ or Mg2+ required); Mn2+ (optimal concentration: 1.2 mM); NaCl (stimulates)
Activators (+): (NH4)2SO4 (4fold stimulation at an optimal concentration of 18 mM); 2-mercaptoethanol (stimulates)
Inhibitors (-): (NH4)2SO4 (above 60 mM)
Molecular weight: 100000-130000 Da (gel filtration)
pH optimum: 7.5-8 (Tris buffer or potassium phosphate buffer)
Temperature optimum: 32 °C

O'Cuinn, G.; Persico, F.J.; Gottlieb, A.A. Two ribonuclease H activities from the murine myeloma, MOPC-21 (1973), Biochim. Biophys. Acta, 324, 78-85.
Organisms: Mus musculus
Substrates and products: RNA-DNA hybrid + H2O -> ribonucleotide 5'-phosphomonoester
Source tissue: myeloma cell (line MOPC-21)
pH optimum: 7.5 (enzyme form H-2); 8.4 (enzyme form H-1)
pH range: 6.8-8.4 (pH 6.8: about 60% of maximal activity, pH 8.4: about 35% of maximal activity, enzyme form H-2); 7.5-9 (about 45% of maximal activity at pH 7.5 and at pH 9.0, enzyme form H-1)
Purification: enzyme form H-1 and H-2

Cathala, G.; Rech, J.; Huet, J.; Jeanteur, P. Isolation and characterization of two types of ribonucleases H in Krebs II ascites cells (1979), J. Biol. Chem., 254, 7353-7361.
Organisms: Mus musculus
Substrates and products: poly(rAdT) + H2O -> ?; RNA-DNA hybrid + H2O -> ribonucleotide 5'-phosphomonoester (poly(rAdT))
Metals and ions: KCl (enzyme form H2 is mostly inactive at low salt and requires 100-200 mM concentration for maximal activity. KCl is more efficient than NaCl); Mg2+ (enzyme form H2: requirement for divalent metal ion can be satisfied only by Mg2+. Enzyme form H1: requirement for a divalent metal ion can be satisfied by Mg2+ or with a stronger preference with Mn2+); Mn2+ (enzyme form H1: requirement for a divalent metal ion can be satisfied by Mg2+ or with a stronger preference with Mn2+); NaCl (enzyme form H2 is mostly inactive at low salt and requires 100-200 mM concentration for maximal activity. KCl or NH4Cl is more efficient than NaCl); NH4Cl (enzyme form H2 is mostly inactive at low salt and requires 100-200 mM concentration for maximal activity. NH4Cl is more efficient than NaCl)
Activators (+): 2-mercaptoethanol (enzyme form H2 is inactive in absence of mercaptoethanol. No effect on enzyme form H1)
Inhibitors (-): Dextran; EDTA; Ethidium bromide; KCl (activity of enzyme form H1 decreases rapidly above 50 mM and becomes nearly abolished at 150 mM); NaCl (activity of enzyme form H1 decreases rapidly above 50 mM and becomes nearly abolished at 150 mM); NEM (enzyme form H2. No effect on enzyme form H1); NH4Cl (activity of enzyme form H1 decreases rapidly above 50 mM and becomes nearly abolished at 150 mM); Nucleic acids (enzyme form H1 is more susceptible to inhibition than enzyme form H2)
KM: 0.0005 mM for poly(rAdT) (lower than 0.0005 mM)
Source tissue: Krebs ascites cell
Subunits: x * 33000, enzyme form H2, SDS-PAGE
Molecular weight: 33000 Da (x * 33000, enzyme form H2, SDS-PAGE); 36000-40000 Da (enzyme form H2, gel filtration); 105000-110000 Da (enzyme form H1, gel filtration)
Purification: partial, two types of enzyme: H1 and H2